Candidate Homo sapiens genes, from OCR of the figure and alias matching: PIK3CA, PIK3CB, PIK3CD, PIK3CG, PIK3R3, PIK3R4, PIK3R5, PIK3R6, PIK3R1, PIK3R2, AKT1, AKT2, AKT3, PTEN, GALK1, GALT, B3GLCT

Caption: The proposed molecular mechanism of POI in CG patients. The accumulation of toxic metabolites such as galactitol and galactose‐1‐phosphate could induce oxidative stress/mitochondrial dysfunction via increased ROS production in the ovary of CG. This in turn activates the ER stress signalling leading to apoptosis and autophagy of follicles. Oxidative stress can also cause DNA damage in cells thereby activating ATM signalling as evident by increased expression of ATM, CHEK1/2 genes leading to cell arrest/ apoptosis of follicles. Furthermore, dysregulated PI3K/AKT signalling due to reduced phospho‐AKT and increased PTEN can hinder follicle activation and survival. All together these dysfunctional signalling pathways may gradually initiate early onset of POI in prepubertal CG patients. PMF: primordial follicles, PF: primary follicles, POI: premature ovarian insufficiency
Paper: Single‐nucleus and spatial transcriptomics of paediatric ovary: Molecular insights into the dysregulated signalling pathways underlying premature ovarian insufficiency in classic galactosemia. Raghuveer Kavarthapu, et al. Clin Transl Med. 2024 Oct;14(10). PMC11812122, F9
Pathway figure: Proposed molecular mechanism of POI in CG patients
